Reaction: a long-chain (2E)-2-enoyl-CoA (MNXM12136) + NADPH (MNXM738702) = NADP(+) (MNXM5) + Long-Chain-234-Saturated-acyl-CoAs (MNXM734222)
Not balanced or not checked.
Compounds:
- a long-chain (2E)-2-enoyl-CoA (MNXM12136; metacycM:Long-Chain-Trans-23-Dehydroacyl-CoA), C34H53N7O17P3S*, charge -4, SMILES [*]CCCCCCCCCC/C=C/C(=O)SCCNC(=O)CCNC(=O)[C@H](O)C(C)(C)COP(=O)([O-])OP(=O)([O-])OC[C@H]1O[C@@H](N2C=NC3=C2N=CN=C3N)[C@H](O)[C@@H]1OP(=O)([O-])[O-]
- NADPH (MNXM738702; chebi:57783), C21H26N7O17P3, charge -4, SMILES NC(=O)C1=CN([C@@H]2O[C@H](COP(=O)([O-])OP(=O)([O-])OC[C@H]3O[C@@H](N4C=NC5=C4N=CN=C5N)[C@H](OP(=O)([O-])[O-])[C@@H]3O)[C@@H](O)[C@H]2O)C=CC1
- NADP(+) (MNXM5; chebi:58349), C21H25N7O17P3, charge -3, SMILES NC(=O)C1=CC=C[N+]([C@@H]2O[C@H](COP(=O)([O-])OP(=O)([O-])OC[C@H]3O[C@@H](N4C=NC5=C4N=CN=C5N)[C@H](OP(=O)([O-])[O-])[C@@H]3O)[C@@H](O)[C@H]2O)=C1
- Long-Chain-234-Saturated-acyl-CoAs (MNXM734222; seedM:cpd29328)

The same reaction in each source database:
- ModelSEED: NADP + Long-Chain-234-Saturated-acyl-CoAs = NADPH + H+ + Long-Chain-Trans-23-Dehydroacyl-CoA

Names: RXN-7711.e; RXN-7711.n; trans-2-enoyl-CoA reductase (NADPH)
EC numbers: 1.3.1.38 (trans-2-enoyl-CoA reductase (NADPH))
Source identifiers: ModelSEED rxn38433, ModelSEED rxn38434
MetaNetX MNXR182529
